Operon: ybiJ
Organism: Escherichia coli K-12 MG1655
Source: RegulonDB 14.5
Location: 837665-837925, reverse strand
Promoter sequences: the transcription start is the capital letter

Genes in order:
1. ybiJ (b0802): DUF1471 domain-containing protein YbiJ

Transcription units:
- ybiJ; activated by YhaJ. Weak evidence.
